Gstt3 (MGI:MGI:2143526)
GO-CAM causal activity model. Organism: Mus musculus.

Annotated activities:
- Gstt3 has glutathione transferase activity [PMID 12038961]
- Gstt3 acts causally upstream of or within glutathione metabolic process [PMID 12038961]